MNXR107624: S-adenosyl-L-methionine:protein-L-glutamate O-methyltransferase

Reaction: S-adenosyl-L-homocysteine (MNXM1102167) + H(+) (MNXM1) + Protein glutamate methyl ester (MNXM727788) = S-adenosyl-L-methionine (MNXM1363767) + Protein glutamate (MNXM91711)
Mass and charge balanced.
Compounds:
- S-adenosyl-L-homocysteine (MNXM1102167; chebi:57856), C14H20N6O5S, charge 0, SMILES NC1=NC=NC2=C1N=CN2[C@@H]1O[C@H](CSCC[C@H]([NH3+])C(=O)[O-])[C@@H](O)[C@H]1O
- H(+) (MNXM1; mnx:PROTON), H, charge 1, SMILES [H+]
- Protein glutamate methyl ester (MNXM727788; chebi:8568), C7H10N2O4*2, charge 0, SMILES [*]NC(=O)[C@H](CCC(=O)OC)NC([*])=O
- S-adenosyl-L-methionine (MNXM1363767; chebi:59789), C15H23N6O5S, charge 1, SMILES C[S+](CC[C@H]([NH3+])C(=O)[O-])C[C@H]1O[C@@H](N2C=NC3=C2N=CN=C3N)[C@H](O)[C@@H]1O
- Protein glutamate (MNXM91711; keggC:C00614), C6H8N2O4*2, charge 0, SMILES [*]NC(=O)[C@H](CCC(=O)O)NC([*])=O
EC numbers: 2.1.1.80 (protein-glutamate O-methyltransferase)

The same reaction in each source database:
- KEGG R02623 (S-adenosyl-L-methionine:protein-L-glutamate O-methyltransferase): S-Adenosyl-L-methionine + Protein glutamate <=> S-Adenosyl-L-homocysteine + Protein glutamate methyl ester
- ModelSEED rxn06195 (S-Adenosyl-L-methionine:protein-L-glutamate O-methyltransferase; R02623): S-Adenosyl-L-methionine + Protein glutamate = S-Adenosyl-homocysteine + Protein glutamate methyl ester
